Equation: indole + reduced [NADPH--hemoprotein reductase] + O2 = indolin-2-one + oxidized [NADPH--hemoprotein reductase] + H2O + H(+)
Left side:
- indole [1H-indole]: CHEBI:16881; formula C8H7N, charge 0; SMILES c1ccc2[nH]ccc2c1
- reduced [NADPH--hemoprotein reductase]: GENERIC:11964; reactive part FMNH2 (CHEBI:57618)
- O2 [dioxygen]: CHEBI:15379; formula O2, charge 0; SMILES O=O
Right side:
- indolin-2-one: CHEBI:31697; formula C8H7NO, charge 0; SMILES O=C1Cc2ccccc2N1
- oxidized [NADPH--hemoprotein reductase]: GENERIC:11965; reactive part FMN (CHEBI:58210)
- H2O [water]: CHEBI:15377; formula H2O, charge 0; SMILES O
- H(+) [hydron]: CHEBI:15378; formula H, charge 1; SMILES [H+]
Reaction SMILES (left to right): C1=CC2=C/C=C\C=C\2N1.CC1=C(C)C=C2C(=C1)NC1=C(NC(=O)NC1=O)N2C[C@H](O)[C@H](O)[C@H](O)COP(=O)([O-])[O-].O=O>>O=C1CC2=C/C=C\C=C\2N1.CC1=C(C)C=C2C(=C1)/N=C1/C(=O)[N-]C(=O)N=C1N2C[C@H](O)[C@H](O)[C@H](O)COP(=O)([O-])[O-].[H]O[H].[H+]
Status: approved, chemically balanced.

Enzymes curated in Swiss-Prot (1 proteins, 1 organisms):
- Zea mays (Maize): CYP71C4 (Q43257; experimental; PMID:9235894)

Literature: PMID:9235894, PMID:10385992

Enzyme classification: EC 1.14.14.153, indole-2-monooxygenase
Gene Ontology function: GO:0036190 indole-2-monooxygenase activity
Cross-references: MetaCyc RXN-6681; KEGG R07403
Rhea entry RHEA:31899.
